L-histidyl-[protein] (cpd43292) in ModelSEED biochemistry

Formed in:
- alpha-Mannosylglycerate [outside] + N(pros)-phospho-L-histidyl-[protein] [inside] <=> 2(alpha-D-Mannosyl-6-phosphate)-D-glycerate [inside] + L-histidyl-[protein] [inside] (rxn50170)
- D-Mannitol [outside] + N(pros)-phospho-L-histidyl-[protein] [inside] <=> D-mannitol, 1-(dihydrogenphosphate) [inside] + L-histidyl-[protein] [inside] (rxn50180)
- D-Glucose [outside] + N(pros)-phospho-L-histidyl-[protein] [inside] <=> D-glucose-6-phosphate [inside] + L-histidyl-[protein] [inside] (rxn50181)
- TRHL [outside] + N(pros)-phospho-L-histidyl-[protein] [inside] <=> Trehalose 6-phosphate [inside] + L-histidyl-[protein] [inside] (rxn50182)
- (2R)-2-{[(2R,3R,4R,5S,6R)-3-acetamido-2,5-dihydroxy-6-(hydroxymethyl)oxan-4-yl]oxy}propanoate [outside] + N(pros)-phospho-L-histidyl-[protein] [inside] <=> N-Acetyl-beta-muramate 6-phosphate [inside] + L-histidyl-[protein] [inside] (rxn50185)
- Chitobiose [outside] + N(pros)-phospho-L-histidyl-[protein] [inside] <=> chitobiose-6-phosphate [inside] + L-histidyl-[protein] [inside] (rxn50186)
- GLUM [outside] + N(pros)-phospho-L-histidyl-[protein] [inside] <=> D-Glucosamine phosphate [inside] + L-histidyl-[protein] [inside] (rxn50637)
- LACT [outside] + N(pros)-phospho-L-histidyl-[protein] [inside] <=> Lactose-6-phosphate [inside] + L-histidyl-[protein] [inside] (rxn51542)
- L-Ascorbate [outside] + N(pros)-phospho-L-histidyl-[protein] [inside] <=> L-ascorbate 6-phosphate [inside] + L-histidyl-[protein] [inside] (rxn51546)
- Sorbitol [outside] + N(pros)-phospho-L-histidyl-[protein] [inside] <=> D-glucitol 6-phosphate [inside] + L-histidyl-[protein] [inside] (rxn51547)
- H2O + N(tele)-phospho-L-histidyl-[protein] <=> Phosphate + L-histidyl-[protein] (rxn52534)
- H2O + N(pros)-phospho-L-histidyl-[protein] <=> Phosphate + L-histidyl-[protein] (rxn52535)
- D-Mannose [outside] + N(pros)-phospho-L-histidyl-[protein] [inside] <=> D-mannose-6-phosphate [inside] + L-histidyl-[protein] [inside] (rxn52771)
- Sucrose [inside] + N(pros)-phospho-L-histidyl-[protein] [outside] <=> Sucrose 6-phosphate [inside] + L-histidyl-[protein] [inside] (rxn52772)
- N-Acetyl-D-glucosamine [outside] + N(pros)-phospho-L-histidyl-[protein] [inside] <=> N-Acetyl-D-glucosamine 6-phosphate [inside] + L-histidyl-[protein] [inside] (rxn52773)
- Dulcose [outside] + N(pros)-phospho-L-histidyl-[protein] [inside] <=> Galactitol 1-phosphate [inside] + L-histidyl-[protein] [inside] (rxn52775)
- D-Fructose [outside] + N(pros)-phospho-L-histidyl-[protein] [inside] <=> D-fructose-1-phosphate [inside] + L-histidyl-[protein] [inside] (rxn52776)
- Glucosaminate [outside] + N(pros)-phospho-L-histidyl-[protein] [inside] <=> 6-Phospho-D-glucosaminate [inside] + L-histidyl-[protein] [inside] (rxn52777)
- Galactose [outside] + N(pros)-phospho-L-histidyl-[protein] [inside] <=> 6-Phospho-D-galactose [inside] + L-histidyl-[protein] [inside] (rxn52778)
- CELB [outside] + N(pros)-phospho-L-histidyl-[protein] [inside] <=> CPD-15978 [inside] + L-histidyl-[protein] [inside] (rxn52783)
- keto-L-sorbose [outside] + N(pros)-phospho-L-histidyl-[protein] [inside] <=> L-Sorbose 1P [inside] + L-histidyl-[protein] [inside] (rxn52784)
- Maltose [outside] + N(pros)-phospho-L-histidyl-[protein] [inside] <=> maltose-6-phosphate [inside] + L-histidyl-[protein] [inside] (rxn52785)
- O-[-2-acetamido-3-O-(D-1-carboxyethyl)-2-deoxy-beta-D-glucopyranosyl]-2-deoxy-D-glucose [outside] + N(pros)-phospho-L-histidyl-[protein] [inside] <=> 6-phospho-N-acetyl-beta-D-muramate-(1->4)-N-acetyl-D-glucosamine [inside] + L-histidyl-[protein] [inside] (rxn56166)
Consumed in:
- ATP + L-histidyl-[protein] <=> ADP + H+ + N(tele)-phospho-L-histidyl-[protein] (rxn48715)
- S-Adenosyl-L-methionine + L-histidyl-[protein] <=> S-Adenosyl-homocysteine + H+ + N(tele)-methyl-L-histidyl-[protein] (rxn49277)
- ATP + L-histidyl-[protein] <=> ADP + H+ + N(pros)-phospho-L-histidyl-[protein] (rxn49501)
- Phosphoenolpyruvate + L-histidyl-[protein] <=> Pyruvate + N(pros)-phospho-L-histidyl-[protein] (rxn49576)
- O2 + 2-Oxoglutarate + L-histidyl-[protein] <=> CO2 + Succinate + (3S)-3-hydroxy-L-histidyl-[protein] (rxn53668)
- S-Adenosyl-L-methionine + L-histidyl-[protein] <=> S-Adenosyl-homocysteine + H+ + N(pros)-methyl-L-histidyl-[protein] (rxn56233)